taxane 10beta-hydroxylase
KEGG ortholog K12924
Symbol: CYP725A1
EC: 1.14.14.105

Reactions catalysed:
Taxa-4(20),11(12)-dien-5alpha-yl acetate + [Reduced NADPH---hemoprotein reductase] + Oxygen <=> Taxa-4(20),11(12)-dien-5alpha-acetoxy-10beta-ol + [Oxidized NADPH---hemoprotein reductase] + H2O (R06309)
5alpha-Acetoxytaxa-4(20),11-dien-13alpha-ol + [Reduced NADPH---hemoprotein reductase] + Oxygen <=> 5alpha-Acetoxytaxa-4(20),11-dien-10beta,13alpha-diol + [Oxidized NADPH---hemoprotein reductase] + H2O (R13831)

Pathways:
Diterpenoid biosynthesis (map00904)
Biosynthesis of secondary metabolites (map01110)

Functional classification:
KEGG Orthology (KO) > Brite Hierarchies > Protein families: metabolism > Cytochrome P450
Enzymes > 1. Oxidoreductases > 1.14  Acting on paired donors, with incorporation or reduction of molecular oxygen > 1.14.14  With reduced flavin or flavoprotein as one donor, and incorporation of one atom of oxygen into the other donor > 1.14.14.105  taxane 10beta-hydroxylase
Cytochrome P450 > Cytochrome P450, plant type > CYP725 family

Cross-references:
GO: 0050597

References:
Schoendorf A et al. Molecular cloning of a cytochrome P450 taxane 10 beta-hydroxylase cDNA from Taxus and functional expression in yeast. Proc Natl Acad Sci U S A 98:1501-6 (2001) doi:10.1073/pnas.98.4.1501
